# 2,6-Dibromohydroquinone <=> 2-Bromomaleylacetate
KEGG reaction R07785

Equation:
2,6-Dibromohydroquinone <=> 2-Bromomaleylacetate

Compounds:
- 2,6-Dibromohydroquinone (C16248, C6H4Br2O2)
- 2-Bromomaleylacetate (C16249, C6H5BrO5)

Substrate-product pairs:
- 2,6-Dibromohydroquinone / 2-Bromomaleylacetate (RC02673)

Pathways:
- Fluorobenzoate degradation (map00364)
- Microbial metabolism in diverse environments (map01120)
- Degradation of aromatic compounds (map01220)

Comment:
- unclear reaction
